Organism: Bacteria and Archaea
Source: COG database 2024

Orthologous groups:
- ProA: Gamma-glutamyl phosphate reductase (COG0014; category amino acid transport and metabolism; PDB 4GHK)
- ProB: Glutamate 5-kinase (COG0263; category amino acid transport and metabolism; PDB 2W21)
- ProC: Pyrroline-5-carboxylate reductase (COG0345; category amino acid transport and metabolism; PMID 22125496, 26507882; PDB 3GT0)
- OCDMu: Ornithine cyclodeaminase/archaeal alanine dehydrogenase, mu-crystallin family (COG2423; category amino acid transport and metabolism; PDB 2I99)

Pathway or functional system: Proline biosynthesis
